RPP14: pathway-derived functional interactions
Reactome functional interaction network. Organism: Homo sapiens.

- RPP14 is acted on by [activation, same complex, shared input] CSNK1D, CSNK1E.
- RPP14 is acted on by [activation] BUD23.
- RPP14 is acted on by [catalysis, same complex, shared input] NOB1.
- RPP14 is functionally linked, without direction, to [same complex] BYSL, FAU, LTV1, PNO1, POP1, POP4, POP5, POP7, RIOK1, RIOK2, RPP21, RPP25, RPP30, RPP38, RPP40, RPS10, RPS11, RPS12, RPS13, RPS14, RPS15, RPS15A, RPS16, RPS17, RPS18, RPS19, RPS2, RPS20, RPS21, RPS23, RPS24, RPS25, RPS26, RPS27, RPS27A, RPS28, RPS29, RPS3, RPS3A, RPS4X, RPS4Y1, RPS5, RPS6, RPS7, RPS8, RPS9, RPSA, TSR1.
- RPP14 is functionally linked, without direction, to [shared input] RIOK3.